pcxa (ZFIN:ZDB-GENE-090908-3)
Organism: Danio rerio
Type: Gene Ontology causal activity model

Annotated activities:
- pcxa acts causally upstream of or within habituation [mutant phenotype: PMID 25754827]